ATP5MG: pathway-derived functional interactions
Reactome functional interaction network. Organism: Homo sapiens.

- ATP5MG is functionally linked, without direction, to [same complex, shared input] LONP1.
- ATP5MG is functionally linked, without direction, to [same complex] ATP5F1A, ATP5F1B, ATP5F1C, ATP5F1D, ATP5F1E, ATP5MC1, ATP5MC2, ATP5MC3, ATP5ME, ATP5MF, ATP5MJ, ATP5MK, ATP5PB, ATP5PD, ATP5PF, ATP5PO, DMAC2L, MT-ATP6, MT-ATP8.